Type: protein
Organism: Homo sapiens

Targets:
1. [this protein] is a component of Noncanonical PRC1 (complex). PMID 25533466
2. [this protein] is a component of Polycomb repressive complex 1 (complex). PMID 31608994
3. [this protein] destabilizes AMBRA1 by ubiquitination at Lys45. PMID 24980959

Regulator: RNF2
Identifier: Q99496
Protein name: E3 ubiquitin-protein ligase RING2